A compound

Properties
  Formula: C4H6O
  Exact mass: 70.0419
  Mol weight: 70.09

Classification
  Anatomical Therapeutic Chemical (ATC) classification > N NERVOUS SYSTEM > N01 ANESTHETICS > N01A ANESTHETICS, GENERAL > N01AA Ethers > N01AA02 this compound

Name of this compound: Vinyl ether
KEGG compound C17721

Comment
  ATC code: N01AA02

Cross-references
  CAS: 109-93-3
  PubChem: 96024051
  NIKKAJI: J2.441D
